BRSK2 (BR serine/threonine kinase 2)
Homo sapiens, PhosphoSitePlus regulatory sites

Protein type: EC 2.7.11.1; EC 2.7.11.26; KINASE; Kinase, protein; Protein kinase, CAMK; Protein kinase, Ser/Thr (non-receptor)
UniProt: Q8IWQ3

Modified sites with a known effect (3):
- T174 phosphorylation: VGDSLLEtSCGSPHY | domain Pkinase | process: cytoskeletal reorganization | PMID 34936879
- T260 phosphorylation: VDAARRLtLEHIQKH | domain Pkinase | function: enzymatic activity, induced | PMID 16870137
- T443 phosphorylation: PRGSPLPtPKGTPVH | function: enzymatic activity, inhibited | PMID 23629625
